Beta-Cell Succinate Dehydrogenase Deficiency Triggers Metabolic Dysfunction and Insulinopenic Diabetes
β-Cell Succinate Dehydrogenase Deficiency Triggers Metabolic Dysfunction and Insulinopenic Diabetes. Sooyeon Lee, et al. Diabetes. 2022 Jul;71(7):1439-1453. PMC9233299, F7

Schematic representation of SDH deficiency–induced insulinopenic T2D. A: Reduced SDHB and increased SIRT5 protein expression are features of human T2D. B: SDH deficiency directly impairs the OCR and increases succinate accumulation. C: Under basal glucose conditions, ΔΨm is hyperpolarized and succinate aberrantly induces mTORC1-regulated lipid synthesis. At stimulatory glucose levels, further increased succinate impairs maintenance of ΔΨm and reduces ATP generation, compromising insulin secretion. Treatment with the mTORC1 inhibitor rapamycin (blue arrows) reduces succinate levels and lowers ΔΨm under basal conditions. Importantly, rapamycin rescues the paradoxical loss of ΔΨm with high glucose exposure and improves GSIS. D: Mitochondrial dysfunction (respiratory deficits, compromised bioenergetics, and metabolic alterations) leads to progressive β-cell failure and pubertal-age onset of insulinopenic diabetes in SDHBβKO mice. We propose the loss of SDH activity and mTORC1 pathway activation as pathogenic features of diabetes. Consequently, targeted mTORC1 inhibition with rapamycin may be a potential therapeutic strategy for mitochondrial dysfunction–associated β-cell failure. Cyt c, cytochrome c.

Possible Homo sapiens genes, matched automatically to the figure's text: SDHB, SIRT5, C2
Possible Mus musculus genes, matched automatically to the figure's text: Sdhb, Sirt5, C2, H20
